PdxR - Staphylococcaceae
Staphylococcaceae, RegPrecise 3

Biological process: Pyridoxine biosynthesis
Effector: Pyridoxal-5-phosphate
Regulator family: GntR/MocR
Regulator type: Transcription factor
Regulation mode: activator
Genomes: Staphylococcus aureus subsp. aureus N315 (2 genes); Staphylococcus epidermidis ATCC 12228 (2 genes); Staphylococcus haemolyticus JCSC1435 (2 genes); Staphylococcus saprophyticus subsp. saprophyticus ATCC 15305 (2 genes); Staphylococcus carnosus subsp. carnosus TM300 (2 genes); Macrococcus caseolyticus JCSC5402 (2 genes); Staphylococcus capitis SK14 (2 genes)
Most common sites: ACTGACCT-(16)-TTTGTACC-(7)-ATATCAGT, ACTGACCC-(16)-ATTGAACC-(7)-ATATCAGT, ACTGACCC-(16)-ATTGTACC-(7)-ATATCAGT, TCTGACCC-(16)-ATTGTACC-(7)-ATACCAGT, ACTGACCT-(16)-ATTGACTC-(7)-CTATCAGT, ACTGACCC-(16)-ACTGATAC-(7)-ATATCAGA

Regulated gene orthologs, most conserved first:
- pdxS (Pyridoxine biosynthesis glutamine amidotransferase, synthase subunit (EC 2.4.2.-)): 7 of 7 genomes (SA0477, SE2262, SH2490, SSP2237, Sca_0173, MCCL_1893, STACA0001_0516)
- pdxT (Pyridoxine biosynthesis glutamine amidotransferase, glutaminase subunit (EC 2.4.2.-)): 7 of 7 genomes (SA0478, SE2261, SH2489, SSP2236, Sca_0174, MCCL_1892, STACA0001_0515)
